Organisms with evidence: Mycobacterium tuberculosis H37Rv, Escherichia coli str. K-12 substr. MG1655, Homo sapiens, Enterococcus faecalis, Helicobacter pylori 26695, Streptococcus pneumoniae
Source: MetaCyc

Reaction steps:
1. a (3R)-3-hydroxydecanoyl-[acp] => a (2E)-dec-2-enoyl-[acp] + H2O (EC 4.2.1.59)
   enzyme: (R)-3-hydroxydecanoyl-[acp] dehydratase [Mycobacterium tuberculosis], encoded by fas (P95029)
   enzyme: (3R)-3-hydroxydecanoyl-[acyl-carrier protein] dehydratase [Escherichia coli], encoded by fabZ (b0180); located in cytosol
   enzyme: 3-hydroxydecanoyl-[acp] dehydrase [Escherichia coli], encoded by fabA (b0954); located in cytosol
   enzyme: (3R)-3-hydroxydecanoyl-[acp] dehydratase [Homo sapiens], encoded by HTD2 (P86397); located in mitochondrion, nucleolus
   enzyme: (3R)-3-hydroxydecanoyl-[acp] dehydratase [Enterococcus faecalis], encoded by fabN (EF_0284)
2. a (2E)-dec-2-enoyl-[acp] <=> a (3Z)-dec-3-enoyl-[acp] (EC 5.3.3.14)
   enzyme: trans-2-decenoyl-[acyl-carrier protein] isomerase [Helicobacter pylori], encoded by fabX (O25465); cofactors: FMN
   enzyme: trans-2-decenoyl-ACP isomerase [Escherichia coli], encoded by fabA (b0954); located in cytosol
   enzyme: trans-2-decenoyl-[acyl-carrier-protein] isomerase [Streptococcus pneumoniae], encoded by fabM (spr0375)
   enzyme: (2E)-dec-2-enoyl-[acp] isomerase [Enterococcus faecalis], encoded by fabN (EF_0284)
3. a (3Z)-dec-3-enoyl-[acp] + a malonyl-[acp] + H+ => a (5Z)-3-oxododec-5-enoyl-[acp] + a soluble [acyl-carrier protein] + CO2 (EC 2.3.1.179, 2.3.1.41)
   enzyme: (5Z)-3-oxo-dodec-5-enoyl-[acp] synthase [Enterococcus faecalis], encoded by fabO (Q820V4)
   enzyme: (5Z)-3-oxo-dodec-5-enoyl-[acp] synthase [Helicobacter pylori], encoded by fabF (O25284)
   enzyme: β-keto-cis-Δ5-dodecenoyl-[acp] synthase [Escherichia coli], encoded by fabB (b2323); located in cytosol
4. a (5Z)-3-oxododec-5-enoyl-[acp] + NADPH + H+ => a (3R,5Z)-3-hydroxydodec-5-enoyl-[acp] + NADP+ (EC 1.1.1.100)
   enzyme: 3-oxo-cis-Δ5-dodecenoyl-[acp] reductase [Escherichia coli], encoded by fabG (b1093); located in cytosol
5. a (3R,5Z)-3-hydroxydodec-5-enoyl-[acp] => H2O + a (2E,5Z)-dodeca-3,5-dienoyl-[acp] (EC 4.2.1.59)
   enzyme: 3-hydroxy cis Δ5-dodecenoyl-[acp] dehydratase [Escherichia coli], encoded by fabZ (b0180); located in cytosol
6. a (2E,5Z)-dodeca-3,5-dienoyl-[acp] + NADH + H+ => NAD+ + a (5Z)-dodec-5-enoyl-[acp] (EC 1.3.1.9)
   enzyme: cis-Δ5-dodecenoyl-[acp]:NAD+ oxidoreductase [Escherichia coli], encoded by fabI (b1288); located in cytosol

Genes (12): fas, fabZ, fabA, HTD2, fabN, fabX, fabM, fabO, fabF, fabB, fabG, fabI

The pathway described above is: (5Z)-dodecenoate biosynthesis I

Identifier: PWY0-862
Synonyms: (5Z)-dodec-5-enoate biosynthesis I; cis-dodecenoate biosynthesis I
Pathway class: (5Z)-dodecenoate Biosynthesis
Part of: superpathway of fatty acid biosynthesis I (E. coli); superpathway of unsaturated fatty acids biosynthesis (E. coli); superpathway of fatty acids biosynthesis (E. coli)
Linked pathways: a (5Z)-dodec-5-enoyl-[acp] -> palmitoleate biosynthesis I (from (5Z)-dodec-5-enoate); a (3R)-3-hydroxydecanoyl-[acp] -> palmitate biosynthesis II (type II fatty acid synthase)
Expected taxonomic range: Bacteria
Key reactions: (2E)-dec-2-enoyl-[acp] isomerase; (3R)-3-hydroxydecanoyl-[acyl-carrier protein] dehydratase
